MIR127 (Homo sapiens): relations recorded in Comparative Toxicogenomics Database

MIR127 is affected by Licochalcone B [PMID 33647349]; benzo[a]pyrene [PMID 27901495]; ochratoxin A [PMID 30428381]; sodium arsenite [PMID 24431212, 28972549]; valproic acid [PMID 24896083, 29154799].